Urea degradation in Escherichia coli

Class: Nitrogen metabolism

Sub-pathway: CO(2) and NH(3) from urea (urease route)
Step 1 of 1: Urease subunit gamma, gene ureA, UniProt Q03282, EC 3.5.1.5
  urea + 2 H2O + H(+) = hydrogencarbonate + 2 NH4(+) [RHEA:20557]
  Location: Cytoplasm
  Evidence for the pathway: by sequence model
Step 1 of 1: Urease subunit beta, gene ureB, UniProt Q03283, EC 3.5.1.5
  urea + 2 H2O + H(+) = hydrogencarbonate + 2 NH4(+) [RHEA:20557]
  Location: Cytoplasm
  Evidence for the pathway: by sequence model
Step 1 of 1: Urease subunit alpha, gene ureC, UniProt Q03284, EC 3.5.1.5
  urea + 2 H2O + H(+) = hydrogencarbonate + 2 NH4(+) [RHEA:20557]
  Cofactors: Ni cation
  Location: Cytoplasm
